Pathway: dimethylallyl diphosphate biosynthesis
Organism: Mesorhizobium japonicum (strain LMG 29417 / CECT 9101 / MAFF 303099) (Mesorhizobium loti (strain MAFF 303099))

Class: Isoprenoid biosynthesis

Sub-pathway: dimethylallyl diphosphate from (2E)-4-hydroxy-3-methylbutenyl diphosphate
Step 1 of 1: 4-hydroxy-3-methylbut-2-enyl diphosphate reductase, gene ispH (mlr7502), UniProt Q985W3, EC 1.17.7.4
  isopentenyl diphosphate + 2 oxidized [2Fe-2S]-[ferredoxin] + H2O = (2E)-4-hydroxy-3-methylbut-2-enyl diphosphate + 2 reduced [2Fe-2S]-[ferredoxin] + 2 H(+) [RHEA:24488]
  dimethylallyl diphosphate + 2 oxidized [2Fe-2S]-[ferredoxin] + H2O = (2E)-4-hydroxy-3-methylbut-2-enyl diphosphate + 2 reduced [2Fe-2S]-[ferredoxin] + 2 H(+) [RHEA:24825]
  Cofactors: [4Fe-4S] cluster
  Evidence for the pathway: by sequence model
